Pathway figure: Schematic illustration of an artificial cytosolic isobutanol biosynthetic pathway
Paper: Development of an efficient cytosolic isobutanol production pathway in Saccharomyces cerevisiae by optimizing copy numbers and expression of the pathway genes based on the toxic effect of α-acetolactate. Seong-Hee Park, et al. Sci Rep. 2019;9:3996. PMC6408573, F1
Possible Homo sapiens genes, matched automatically to the figure's text: IGFALS, SOD1, DECR1, DDX39B, DDX39A, SLC7A9, ADFN

Caption: Schematic illustration of an artificial cytosolic isobutanol biosynthetic pathway. Pyruvate is converted to 2-ketoisovalerate (2-KIV) by sequential catalytic reactions of α-acetolactate synthase (ALS), ketol-acid reductoisomerase (KARI), and dihydroxy-acid dehydratase (DHAD), and then 2-KIV is converted to isobutanol by 2-ketoacid decarboxylase (KDCs) and alcohol dehydrogenase (ADH). Deleted gene is indicated by double slash (//) and dashed line indicate multiple enzymatic actions.
